Reaction: trans-Hexacos-2-enoyl-CoA + H2O = S 3 Hydroxyhexacosyl CoA
Not balanced or not checked.
Compounds:
- trans-Hexacos-2-enoyl-CoA (MNXM726927; seedM:cpd15242)
- H2O (WATER; mnx:WATER), H2O, charge 0, SMILES [H]O[H]
- S 3 Hydroxyhexacosyl CoA (MNXM91798; biggM:3hxccoa)

The same reaction in each source database:
- ModelSEED: H2O + trans-Hexacos-2-enoyl-CoA = (S)-3-Hydroxyhexacosyl-CoA

Names: 3-hydroxyacyl-CoA dehydratase (3-hydroxyhexacosyl-CoA), peroxisomal; 3-hydroxyacyl-CoA dehydratase (3-hydroxyhexacosyl-CoA); ECOAH11p

Source identifiers: ModelSEED rxn09473
MetaNetX MNXR153429
